Organism: Escherichia coli str. K-12 substr. MG1655
Source: Abasy Atlas
Method: natural decomposition of the regulatory network into locally independent modules

Genes:
- arsB: ArsB
- arsC: arsenate reductase
- arsR: ArsR

Regulatory module: Module M22: arsenite transport
Enriched processes: arsenite transport (GO:0015700, q = 2.1e-02); response to arsenic-containing substance (GO:0046685, q = 1.7e-07)
